Pathway figure: Thyroid hormone synthesis pathway (modified from hsa04918)
Paper: Biomarkers, Master Regulators and Genomic Fabric Remodeling in a Case of Papillary Thyroid Carcinoma. Dumitru A. Iacobas. Genes (Basel). 2020 Sep;11(9):1030. PMC7565446, F3
Text mining of the figure suggests these Homo sapiens genes: ADCY1, TTF2, TTR, ADCY3, ADCY4, TH, ADCY6, PRKACA, GNAS, ADCY7, PRKACB, TSHR, ADCY9, TSHB, GNAQ, PLCB1, CREB1, PLCB2, PRKCB, PLCB4, TG, ATF4, HSPA5, CANX, ATF6B, ITPR2, HSP90B1, PDIA4, ITPR3, ASGR2, SLC26A4, TPO, IYD, DUOX2, DUOXA2, ALB, GSR, GPX4, LRP2

Caption: Regulation of thyroid hormone synthesis pathway (modified from hsa04918). Regulated genes: asialoglycoprotein receptor 1 (ASGR1), ATPase, Na+/K+ transporting, β 3 polypeptide (ATP1B3), dual oxidases (DUOX1/2), dual oxidase maturation factor 2 (DUOXA2), glutathione peroxidases (GPX1/3/4/6/7), inositol 1,4,5-trisphosphate receptor, type 2 (ITPR2), paired box 8 (PAX8), protein kinases C (PRKCA/B), thyroid peroxidase (TPO) and transcription termination factor, RNA polymerase II (TTF2).
